SAR7334
Homo sapiens, Comparative Toxicogenomics Database, MeSH C000607554

Interactions in context:
- SAR7334 inhibits the reaction [conocarpan results in increased cleavage of CASP3 protein] (PMID 31054997)

Effects on cell and tissue processes:
- SAR7334 inhibits the reaction [conocarpan results in increased apoptotic process], in Kidney Tubules, Proximal, Cell Line (PMID 31054997)
- SAR7334 inhibits the reaction [1-oleoyl-2-acetylglycerol affects cellular calcium ion homeostasis], in Kidney Tubules, Proximal, Cell Line, Intracellular Space (PMID 31054997)
- SAR7334 inhibits the reaction [conocarpan affects cellular calcium ion homeostasis], in Kidney Tubules, Proximal, Cell Line, Intracellular Space (PMID 31054997)
- SAR7334 inhibits the reaction [conocarpan results in increased channel activity], in HEK293 Cells (PMID 31054997)
